Target: PABPN1
Organism: Homo sapiens
Identifier: Q86U42
Protein name: Polyadenylate-binding protein 2

Regulation collected from pathway and interaction resources:
1. ESR1 (Estrogen receptor) regulates transcription of PABPN1 [HTRIdb; PMID 18414489]
2. Binding partners, no direction known: SNW1 [HINT, HPRD, IntAct, Lit-BM-17; PMID 11371506, 20467437]

Intercellular roles and location: intracellular